Type: protein
Organism: Homo sapiens

Targets:
1. [this protein] is a component of EIF3_complex (complex). PMID 16920360
2. [this protein] up-regulates NOTCH (protein family) by deubiquitination. PMID 21124883
3. [this protein] up-regulates NOTCH1 by deubiquitination at Lys1759. PMID 21124883

Regulator: EIF3F
Identifier: O00303
Protein name: Eukaryotic translation initiation factor 3 subunit F